Msc (MGI:MGI:1333884)
GO-CAM causal activity model. Organism: Mus musculus.

Annotated activities:
- Msc acts causally upstream of or within cellular response to leukemia inhibitory factor [PMID 20439489]
Other statements:
- Msc (located in nucleus) [PMID 19796622]